Relations of Homo sapiens RNU2-2P in Comparative Toxicogenomics Database, through Pathway Commons

RNU2-2P is affected by butanal [PMID 26079696].